CTP biosynthesis via de novo pathway in Escherichia coli O7:K1 (strain IAI39 / ExPEC)

Class: Pyrimidine metabolism

Sub-pathway: CTP from UDP
Step 2 of 2: CTP synthase, gene pyrG (ECIAI39_3199), UniProt B7NV70, EC 6.3.4.2
  UTP + L-glutamine + ATP + H2O = CTP + L-glutamate + ADP + phosphate + 2 H(+) [RHEA:26426]
  L-glutamine + H2O = L-glutamate + NH4(+) [RHEA:15889]
  UTP + NH4(+) + ATP = CTP + ADP + phosphate + 2 H(+) [RHEA:16597]
  Regulation: Allosterically activated by GTP, when glutamine is the substrate; GTP has no effect on the reaction when ammonia is the substrate. The allosteric effector GTP functions by stabilizing the protein conformation that binds the tetrahedral intermediate(s) formed during glutamine hydrolysis. Inhibited by the product CTP, via allosteric rather than competitive inhibition.
  Evidence for the pathway: by sequence model
